DTR1 (SGD:S000000384)
GO-CAM causal activity model. Organism: Saccharomyces cerevisiae S288C.

Annotated activities:
- DTR1 has amine transmembrane transporter activity [PMID 12455697]
- DTR1 acts in transmembrane transport [PMID 12455697]
- DTR1 acts in amine transport [PMID 12455697]
- DTR1 acts in ascospore wall assembly [PMID 12455697]
Other statements:
- DTR1 (located in cell periphery) [PMID 26928762]
- DTR1 (located in prospore membrane) [PMID 15755916]